A biochemical reaction

## Equation
Phenolic phosphate + CO2 + H2O <=> 4-Hydroxybenzoate + Orthophosphate

## Compounds
  H2O (C00001, H2O)
  Orthophosphate (C00009, H3PO4)
  CO2 (C00011, CO2)
  4-Hydroxybenzoate (C00156, C7H6O3)
  Phenolic phosphate (C02734, C6H7O4P)

## Substrate-product pairs
  4-Hydroxybenzoate / Phenolic phosphate (RC01436)

## Pathways
  Aminobenzoate degradation (map00627)
  Microbial metabolism in diverse environments (map01120)

Name of this reaction: 4-hydroxybenzoate carboxy-lyase (phenyl phosphate-forming)
KEGG reaction R05603

## Enzymes
  phenyl-phosphate phosphatase/carboxylase (EC 4.1.1.123)
  (EC 6.4.1.-)

## Orthologs
  phenyl-phosphate phosphatase/carboxylase subunit alpha (ppcA, K25932)
  phenyl-phosphate phosphatase/carboxylase subunit beta (ppcB, K25933)
  phenyl-phosphate phosphatase/carboxylase subunit gamma (ppcC, K25934)
  phenyl-phosphate phosphatase/carboxylase subunit delta (ppcD, K25935)

## Cross-references
  RHEA: 74018

## References
  Schuhle K and Fuchs G. Phenylphosphate carboxylase: a new C-C lyase involved in anaerobic phenol metabolism in Thauera aromatica. J Bacteriol 186:4556-67 (2004) PMID:15231788
